ModelSEED biochemistry: EC 3.4.13

35 reactions.

rxn22977 | RXN-12533.c | H2O + S-Substituted-Glutamyl-Cysteine <=> L-Glutamate + S-Substituted-L-Cysteines | EC 3.4.13.-, 3.4.13.M2; MetaCyc RXN-12533
rxn41037 | unnamed reaction | H2O + 5-methylthiopentylhydroximoyl-cysteinylglycine <=> Glycine + S-5-methylthiopentylhydroximoyl-L-cysteine | EC 3.4.13.a; dG'0 -2.4 +/- 0.6 kcal/mol (eQuilibrator); MetaCyc RXN-19588
rxn42668 | unnamed reaction | H2O + L-leucyl-arginomycin <=> L-Leucine + arginomycin | EC 3.4.13.-; MetaCyc RXN-15932
rxn00660 | beta-Alanyl-L-lysine hydrolase | H2O + beta-Alanyl-L-lysine <=> L-Lysine + beta-Alanine | EC 3.4.13.4; KEGG R00911; Rhea 59608, 59609, 59610, 59611
rxn02766 | beta-Alanyl-L-arginine hydrolase | H2O + beta-Alanyl-L-arginine <=> L-Arginine + beta-Alanine | EC 3.4.13.4; KEGG R03935; Rhea 59616, 59617, 59618, 59619
rxn15436 | beta-Alanyl-L-arginine hydrolase | H2O + beta-Alanyl-L-arginine <=> L-Arginine + beta-Alanine | EC 3.4.13.4; KEGG R03935; Rhea 59616, 59617, 59618, 59619; obsolete duplicate of rxn02766
rxn15437 | beta-Alanyl-L-arginine hydrolase | H2O + beta-Alanyl-L-arginine <=> beta-Alanine + D-Arginine | EC 3.4.13.4; KEGG R03935
rxn42487 | unnamed reaction | H2O + Dipeptides-With-C-Terminal-Ornithine <=> Ornithine + Amino-Acids-20 | EC 3.4.13.4; MetaCyc RXN-19943
rxn18043 | Glu-Glu dipeptidase | H2O + Glu-Glu => 2 L-Glutamate | EC 3.4.13.7; MetaCyc 3.4.13.7-RXN; also called alpha-glutamyl-glutamate dipeptidase; glutamylglutamic arylamidase
rxn18049 | prolidase | H2O + Dipeptides-With-Proline-Carboxy <=> L-Proline + Amino-Acids-20 | EC 3.4.13.9; MetaCyc 3.4.13.9-RXN; also called X-Pro dipeptidase; Xaa-Pro dipeptidase; gamma-peptidase; imidodipeptidase
rxn05885 | R00657 | H2O + Aminoacyl-L-methionine <=> L-Methionine | EC 3.4.13.12; KEGG R00657; not balanced as written (CPDFORMERROR)
rxn18038 | Met-X dipeptidase | H2O + Dipeptides-With-Met-Amino <=> L-Methionine + Amino-Acids-20 | EC 3.4.13.12; MetaCyc 3.4.13.12-RXN; also called Met-Xaa dipeptidase; dipeptidase M; methionyl dipeptidase
rxn47551 | unnamed reaction | H2O + DIPEPTIDES <=> 2 alpha-Amino acid | EC 3.4.13.17; MetaCyc 3.4.13.17-RXN
rxn00865 | Nalpha-(beta-alanyl)-L-histidine hydrolase | H2O + Carnosine <=> beta-Alanine + L-Histidine | EC 3.4.13.18, 3.4.13.20; KEGG R01166; MetaCyc 3.4.13.20-RXN; Rhea 59360, 59361, 59362, 59363
rxn01464 | alpha-Aminobutyryl histidine hydrolase | H2O + Homocarnosine <=> L-Histidine + GABA | EC 3.4.13.18, 3.4.13.20; KEGG R01992; MetaCyc RXN-19944; Rhea 59572, 59573, 59574, 59575
rxn08775 | RXN0-6981.c | H2O + L-alanine-L-glutamate <=> L-Glutamate + L-Alanine | EC 3.4.13.18; MetaCyc RXN0-6981; BiGG AMPEPAE, LALGP; Rhea 29335, 29336, 29337, 29338; also called L-alanyl-gamma-L-glutamate peptidase
rxn12633 | RXN0-6975.c | H2O + ala-L-asp-L <=> L-Alanine + L-Aspartate | EC 3.4.13.18; MetaCyc RXN0-6975; BiGG MEAMP1(ala-asp); Rhea 37267, 37268, 37269, 37270; also called ala-L-asp-L aminopeptidase; aminopeptidase; methionyl aminopeptidase
rxn12635 | RXN0-6974.c | H2O + Gly-Met <=> Glycine + L-Methionine | EC 3.4.13.18; dG'0 -2.0 +/- 0.6 kcal/mol (eQuilibrator); MetaCyc RXN0-6974; BiGG MEAMP1(gly-met); Rhea 37323, 37324, 37325, 37326; also called Gly-Met aminopeptidase; aminopeptidase; methionyl aminopeptidase
rxn12637 | RXN0-6987.c | H2O + gly-asp-L <=> Glycine + L-Aspartate | EC 3.4.13.18; MetaCyc RXN0-6987; BiGG AMPEP13, MEAMP1(gly-asp); also called gly-asp-L aminopeptidase; methionyl aminopeptidase
rxn12639 | RXN0-6976.c | H2O + Ala-Gln <=> L-Alanine + L-Glutamine | EC 3.4.13.18; MetaCyc RXN0-6976; BiGG MEAMP1(ala-gln); Rhea 37275, 37276, 37277, 37278; also called Ala-Gln aminopeptidase; aminopeptidase; methionyl aminopeptidase
rxn12641 | RXN0-6977.c | H2O + L-alanylglycine <=> Glycine + L-Alanine | EC 3.4.13.18; MetaCyc RXN0-6977; BiGG MEAMP1(ala-gly); Rhea 36467, 36468, 36469, 36470; also called aminopeptidase; methionyl aminopeptidase
rxn12642 | RXN0-6978.c | H2O + Ala-His <=> L-Alanine + H+ + L-Histidine | EC 3.4.13.18; MetaCyc RXN0-6978; BiGG MEAMP1(ala-his); Rhea 37283, 37284, 37285, 37286; also called Ala-His aminopeptidase; aminopeptidase; methionyl aminopeptidase
rxn12643 | RXN0-6979.c | H2O + Ala-Leu <=> L-Alanine + L-Leucine | EC 3.4.13.18; MetaCyc RXN0-6979; BiGG MEAMP1(ala-leu); Rhea 37291, 37292, 37293, 37294; also called Ala-Leu aminopeptidase; aminopeptidase; methionyl aminopeptidase
rxn12646 | RXN0-6983.c | H2O + Gly-Gln <=> Glycine + L-Glutamine | EC 3.4.13.18; MetaCyc RXN0-6983; BiGG MEAMP1(gly-gln); Rhea 37315, 37316, 37317, 37318; also called aminopeptidase; methionyl aminopeptidase
rxn18039 | RXN0-6985.c | H2O + met-ala <=> L-Alanine + L-Methionine | EC 3.4.13.18; dG'0 -1.6 +/- 0.6 kcal/mol (eQuilibrator); MetaCyc RXN0-6985; Rhea 37331, 37332, 37333, 37334
rxn18041 | RXN0-6982.c | H2O + gly-asn <=> Glycine + L-Asparagine | EC 3.4.13.18; MetaCyc RXN0-6982; Rhea 37307, 37308, 37309, 37310
rxn18042 | RXN0-6988.c | H2O + gly-pro => Glycine + L-Proline | EC 3.4.13.18; MetaCyc RXN0-6988; Rhea 36459, 36460, 36461, 36462
rxn18044 | RXN0-6980.c | H2O + ala-thr => L-Alanine + L-Threonine | EC 3.4.13.18; MetaCyc RXN0-6980; Rhea 37299, 37300, 37301, 37302
rxn18045 | RXN0-6984.c | H2O + gly-glu => L-Glutamate + Glycine | EC 3.4.13.18; MetaCyc RXN0-6984; Rhea 36463, 36464, 36465, 36466
rxn18040 | X-Arg dipeptidase | H2O + DIPEPTIDES <=> 2 Amino-Acids-20 | EC 3.4.13.19, 3.4.13.4; MetaCyc 3.4.13.17-RXN, 3.4.13.18-RXN, 3.4.13.19-RXN, 3.4.13.4-RXN, 3.4.13.5-RXN; also called MDP; N2-(4-amino-butyryl)-L-lysine hydrolase; Xaa-Arg dipeptidase; aminoacyl-lysine dipeptidase
rxn18046 | dipeptide hydrolase (ambiguous) | H2O + DIPEPTIDES <=> 2 Amino-Acids-20 | EC 3.4.13.19, 3.4.13.4; MetaCyc 3.4.13.17-RXN, 3.4.13.18-RXN, 3.4.13.19-RXN, 3.4.13.4-RXN, 3.4.13.5-RXN; also called MDP; N2-(4-amino-butyryl)-L-lysine hydrolase; X-Arg dipeptidase; Xaa-Arg dipeptidase; obsolete duplicate of rxn18040
rxn02353 | beta-Alanyl-N(pai)-methyl-L-histidine hydrolase | H2O + Anserine <=> beta-Alanine + 1-Methylhistidine | EC 3.4.13.20, 3.4.13.5; KEGG R03288; MetaCyc X-METHYL-HIS-DIPEPTIDASE-RXN; Rhea 59576, 59577, 59578, 59579; also called anserine hydrolase; beta-alanyl-N(pi)-methyl-L-histidine hydrolase; beta-alanyl-Npi-methyl-L-histidine hydrolase
rxn18047 | beta-Ala-His dipeptidase | H2O + Dipeptides-With-Hist-C-Terminal-Position <=> L-Histidine + Amino-Acids-20 | EC 3.4.13.20; MetaCyc 3.4.13.20-RXN; also called serum carnosinase
rxn18048 | dipeptidase E | H2O + Dipeptides-With-Asp-At-N-Terminal <=> L-Aspartate + Amino-Acids-20 | EC 3.4.13.21; MetaCyc 3.4.13.21-RXN; also called PepE gene product (Salmonella typhimurium); aspartyl dipeptidase; peptidase E
rxn07466 | D-Ala-D-Ala dipeptidase | H2O + Ala-Ala <=> 2 D-Alanine | EC 3.4.13.22, 3.4.17.14; KEGG R07651; MetaCyc 3.4.13.22-RXN; BiGG ALAALAD, DAAOP; Rhea 20661, 20662, 20663, 20664; also called D-alanine-D-alanine dipeptidase; D-alanyl-D-alanine dipeptidase; D-alanyl-aminopeptidase; VanX